SBML model, repository sybila/biodivine-boolean-models: Trichostrongylus retortaeformis

Publication: PMID 22253585

Co-infections alter the host immune response but how the systemic and local processes at the site of infection interact is still unclear. The majority of studies on co-infections concentrate on one of the infecting species, an immune function or group of cells and often focus on the initial phase of the infection. Here, we used a combination of experiments and mathematical modelling to investigate the network of immune responses against single and co-infections with the respiratory bacterium Bordetella bronchiseptica and the gastrointestinal helminth Trichostrongylus retortaeformis. Our goal was to identify representative mediators and functions that could capture the essence of the host immune response as a whole, and to assess how their relative contribution dynamically changed over time and between single and co-infected individuals. Network-based discrete dynamic models of single infections were built using current knowledge of bacterial and helminth immunology; the two single infection models were combined into a co-infection model that was then verified by our empirical findings. Simulations showed that a T helper cell mediated antibody and neutrophil response led to phagocytosis and clearance of B. bronchiseptica from the lungs. This was consistent in single and co-infection with no significant delay induced by the helminth. In contrast, T. retortaeformis intensity decreased faster when co-infected with the bacterium. Simulations suggested that the robust recruitment of neutrophils in the co-infection, added to the activation of IgG and eosinophil driven reduction of larvae, which also played an important role in single infection, contributed to this fast clearance. Perturbation analysis of the models, through the knockout of individual nodes (immune cells), identified the cells critical to parasite persistence and clearance both in single and co-infections. Our integrated approach captured the within-host immuno-dynamics of bacteria-helminth infection and identified key components that can be crucial for explaining individual variability between single and co-infections in natural populations.

Compartments: extracellular; cytosol

Species
- IS [extracellular]: symbol S_20; fixed. T. retortaeformis Larvae (mouse)
- PIC [cytosol]: symbol S_1; initial 0; levels 0-1. Pro-inflammatory cytokines (mouse) for more info: http://www.ncbi.nlm.nih.gov/mesh/68016207
- IL10I [cytosol]: symbol S_2; initial 0; levels 0-1. Interleukin 10 in lungs/small intestine (mouse) UniProt AccessionID: P18893
- IL5 [cytosol]: symbol S_3; initial 0; levels 0-1. Interleukin 5 (mouse) UniProt AccessionID: P04401
- EC [cytosol]: symbol S_4; initial 0; levels 0-1. Epithelial cells in lung/intestine (mouse) for more info: http://www.ncbi.nlm.nih.gov/mesh/68004847
- IgE [cytosol]: symbol S_5; initial 0; levels 0-1. Antibody E (mouse)
- BC [cytosol]: symbol S_6; initial 0; levels 0-1. B-Lymphocytes. See link: http://www.ncbi.nlm.nih.gov/mesh/68001402
- IL4I [cytosol]: symbol S_7; initial 0; levels 0-1. Interleukin 4 in the small intestines/lungs (mouse) UniProt AccessionID: P07750
- IgG [cytosol]: symbol S_8; initial 0; levels 0-1. Antibody G (mouse)
- AD [cytosol]: symbol S_9; initial 0; levels 0-1. T. retortaeformis- a gastrointestinal helmith (mouse)
- IL12II [cytosol]: symbol S_10; initial 0; levels 0-1. Interleukin 12 in systemic compartment (mouse)
- EL [cytosol]: symbol S_11; initial 0; levels 0-1. resident eosinophils (mouse) for more info: http://www.ncbi.nlm.nih.gov/mesh/68004804
- Th2II [cytosol]: symbol S_12; initial 0; levels 0-1. Th2 cells in systemic compartment (mouse) for more info: http://www.ncbi.nlm.nih.gov/mesh/68018418
- NE [cytosol]: symbol S_13; initial 0; levels 0-1. Recruited neutrophils (mouse) for more info: http://www.ncbi.nlm.nih.gov/mesh/68009504
- IL4II [cytosol]: symbol S_14; initial 0; levels 0-1. Interleukin 4 in systemic compartment (mouse) UniProt AccessionID: P07750
- DCI [cytosol]: symbol S_15; initial 0; levels 0-1. Dendritic cells in lungs/small intestine, for more info: http://www.ncbi.nlm.nih.gov/mesh/68003713
- EL2 [cytosol]: symbol S_16; initial 0; levels 0-1. recruited eosinophils (mouse) for more info: http://www.ncbi.nlm.nih.gov/mesh/68004804
- IL13 [cytosol]: symbol S_17; initial 0; levels 0-1. Interleukin 13 (mouse) UniProt AccessionID: P20109
- IgA [cytosol]: symbol S_18; initial 0; levels 0-1. Antibody A (mouse)
- DCII [cytosol]: symbol S_19; initial 0; levels 0-1. Dendritic cells in the systemic compartment, more info: http://www.ncbi.nlm.nih.gov/mesh/68003713
- IFNgI [cytosol]: symbol S_21; initial 0; levels 0-1. Interferon gamma in lungs/small intestine (mouse)
- T0 [cytosol]: symbol S_22; initial 0; levels 0-1. Naive T cells (mouse)
- TEL [cytosol]: symbol S_23; initial 0; levels 0-1. total eosinophils (mouse) for more info: http://www.ncbi.nlm.nih.gov/mesh/68004804
- Th2I [cytosol]: symbol S_24; initial 0; levels 0-1. Th2 cells in lungs/small intestine (mouse)
- Th1II [cytosol]: symbol S_25; initial 0; levels 0-1. T helper cells subtype I in systemic compartment (mouse)
- Th1I [cytosol]: symbol S_26; initial 0; levels 0-1. T helper cells subtype I in lungs/small intestine (mouse)

Logical rules
- PIC [cytosol]: level 1 if S_4 = 1 and not (S_18 = 1 or S_2 = 1); otherwise 0
   inputs: IgA [cytosol] (inhibits), EC [cytosol] (activates), IL10I [cytosol] (inhibits)
   EC positively regulates PIC [1]. IgA negatively regulates PIC [1]. IL10I negatively regulates PIC [1].
- IL10I [cytosol]: level 1 if S_24 = 1; otherwise 0
   inputs: Th2I [cytosol] (activates)
   Th2I positively regulates Il10I [1].
- IL5 [cytosol]: level 1 if S_16 = 1 or S_24 = 1; otherwise 0
   inputs: EL2 [cytosol] (activates), Th2I [cytosol] (activates)
   EL2 activates IL5 [1]. Th2I activates IL5 [1,2,3,4,5,6,7,8].
- EC [cytosol]: level 1 if S_20 = 1 or S_9 = 1; otherwise 0
   inputs: IS [extracellular] (activates), AD [cytosol] (activates)
   AD positively regulates EC [1]. IS positively regulates EC [1].
- IgE [cytosol]: level 1 if S_14 = 1 and S_6 = 1 or S_17 = 1 and S_6 = 1; otherwise 0
   inputs: IL4II [cytosol] (activates), IL13 [cytosol] (activates), BC [cytosol] (activates)
   BC in conjunction with IL13 positively regulate IgE [1]. BC in conjunction with IL4II positively regulate IgE [1].
- BC [cytosol]: level 1 if S_22 = 1 or S_6 = 1; otherwise 0
   inputs: BC [cytosol] (activates), T0 [cytosol] (activates)
   T0 positively regulates BC. BC positively regulates itself [1].
- IL4I [cytosol]: level 1 if S_14 = 1; otherwise 0
   inputs: IL4II [cytosol] (activates)
   IL4II positively regulates IL4I [1].
- IgG [cytosol]: level 1 if S_6 = 1; otherwise 0
   inputs: BC [cytosol] (activates)
   BC positively regulates IgG [1].
- AD [cytosol]: level 1 if S_9 = 1 and not (S_8 = 1 and S_13 = 1) or S_20 = 1 and not (S_8 = 1 and S_13 = 1); otherwise 0
   inputs: IS [extracellular] (activates), IgG [cytosol] (inhibits), AD [cytosol] (activates), NE [cytosol] (activates)
   IS positively regulates AD [1]. AD positively regulates AD [1,2,3]. NE negatively regulates AD [1,2,3]. IgG negatively regulates AD [1].
- IL12II [cytosol]: level 1 if S_19 = 1 and S_22 = 1 and not (S_14 = 1); otherwise 0
   inputs: IL4II [cytosol] (inhibits), DCII [cytosol] (activates), T0 [cytosol] (activates)
   DCII in conjunction with T0 positively regulates IL12II [1]. IL4II negatively regulates IL12II [1].
- EL [cytosol]: level 1 if S_20 = 1 and not (S_16 = 1); otherwise 0
   inputs: IS [extracellular] (activates), EL2 [cytosol] (inhibits)
   IS positively regulates EL [1,2]. El2 negatively regulates EL [1].
- Th2II [cytosol]: level 1 if S_19 = 1 and S_22 = 1 and not (S_10 = 1); otherwise 0
   inputs: IL12II [cytosol] (inhibits), DCII [cytosol] (activates), T0 [cytosol] (activates)
   DCII in conjunction with T0 activates Th2II [1]. IL12II inhibites Th2II [1].
- NE [cytosol]: level 1 if S_21 = 1 and not (S_7 = 1 or S_2 = 1) or S_1 = 1 and S_9 = 1 and not (S_7 = 1 or S_2 = 1); otherwise 0
   inputs: AD [cytosol] (activates), IL4I [cytosol] (inhibits), IL10I [cytosol] (inhibits), PIC [cytosol] (activates), IFNgI [cytosol] (activates)
   PIC in conjunction with AD activate NE [1]. IFNgI positively regulates NE [1]. IL4I negatively regulates NE [1]. IL10I inhibits NE [1].
- IL4II [cytosol]: level 1 if S_16 = 1 or S_19 = 1 and S_22 = 1 and not (S_10 = 1) or S_12 = 1 and not (S_10 = 1); otherwise 0
   inputs: IL12II [cytosol] (inhibits), EL2 [cytosol] (activates), DCII [cytosol] (activates), T0 [cytosol] (activates), Th2II [cytosol] (activates)
   DCII in conjunction T0 positively regulates IL4II [1]. Th2II positively regulates IL4II [1]. IL12II negatively regulates IL4II [1]. EL2 negatively regulates IL4II [1].
- DCI [cytosol]: level 1 if S_1 = 1; otherwise 0
   inputs: PIC [cytosol] (activates)
   PIC positively regulates DCI [1].
- EL2 [cytosol]: level 1 if S_5 = 1 and S_3 = 1 or S_17 = 1 and S_3 = 1; otherwise 0
   inputs: IgE [cytosol] (activates), IL13 [cytosol] (activates), IL5 [cytosol] (activates)
   IL5 in conjunction with IgE activates EL2 [1]. IL5 in conjunction with IL13 activates EL2 [1].
- IL13 [cytosol]: level 1 if S_16 = 1 or S_24 = 1 or S_11 = 1 and S_20 = 1; otherwise 0
   inputs: IS [extracellular] (activates), EL2 [cytosol] (activates), Th2I [cytosol] (activates), EL [cytosol] (activates)
   IS and EL in conjunction activate IL13 [1,9]. EL2 positively regulates IL13 [1]. Th2I activates IL13 [1,2,3,4,5,6,7,8]
- IgA [cytosol]: level 1 if S_6 = 1 and S_20 = 1; otherwise 0
   inputs: IS [extracellular] (activates), BC [cytosol] (activates)
   BC activates IgA [1]. IS activates IgA [1].
- DCII [cytosol]: level 1 if S_15 = 1; otherwise 0
   inputs: DCI [cytosol] (activates)
   DCI positively regulates DCII [1].
- IFNgI [cytosol]: level 1 if S_15 = 1 or S_26 = 1; otherwise 0
   inputs: Th1I [cytosol] (activates), DCI [cytosol] (activates)
   DCI positively regulates IFNgI [1,2]. Th1I activates IFNgI [1].
- T0 [cytosol]: level 1 if S_19 = 1; otherwise 0
   inputs: DCII [cytosol] (activates)
   DCII positively regulates T0 [1].
- TEL [cytosol]: level 1 if S_16 = 1 or S_11 = 1; otherwise 0
   inputs: EL2 [cytosol] (activates), EL [cytosol] (activates)
   EL positively regulates TEL [1]. EL2 positively regulates TEL [1].
- Th2I [cytosol]: level 1 if S_12 = 1; otherwise 0
   inputs: Th2II [cytosol] (activates)
   Th2II positively regulates Th2I [1].
- Th1II [cytosol]: level 1 if S_19 = 1 and S_10 = 1 and S_22 = 1; otherwise 0
   inputs: IL12II [cytosol] (activates), DCII [cytosol] (activates), T0 [cytosol] (activates)
   DCII in conjuction with T0 and Il12II positively regulates Th1II [1].
- Th1I [cytosol]: level 1 if S_25 = 1; otherwise 0
   inputs: Th1II [cytosol] (activates)
   Th1II positively regulates Th1I [1].